Pathway figure: PARI regulates the repair of single-strand gaps left behind the replication fork
Paper: The PCNA-associated protein PARI negatively regulates homologous recombination via the inhibition of DNA repair synthesis. Peter Burkovics, et al. Nucleic Acids Res. 2016 Apr 20;44(7):3176-3189. PMC4838361, F5
Possible Homo sapiens genes, matched automatically to the figure's text: HLTF, FANCM, FBH1

Caption: PARI regulates the repair of single-strand gaps left behind the replication fork. DNA lesions induce stalling of the replication fork, which can be repaired by the DDT pathway. Prolonged fork stalling will result in fork collapse. After re-priming, single-strand gaps are left behind the replication fork, which can be filled by TLS polymerases as part of the DDT pathway or repaired by TS utilizing components of the HR machinery. RECQL5β - or FBH1 are able to disrupt RAD51 filament thus inhibiting HR and allowing DDT pathway to bypass the lesion and fill the gap. In addition, PARI can also regulate HR by blocking re-assembly of the DNA polymerase complex required for the extension of the invading strand or limiting the length of the extension and resulting in short extension products. D-loops or short extension products are disassembled by FANCM promoting SDSA and limiting formation of crossovers (CO). Long extension products can be stabilized by second-end capture resulting in the formation of Holliday junctions that can be dissolved by the BTR (BLM/TOP3/RMI1) complex or resolved by nucleases with a higher risk of CO.
